Category: Serum
Organism: Homo sapiens
Source: UniProt tissue, tissue

Members (22):
- APCS, C1RL, CNDP1, CORIN, DPP10, EMC10, FCGBP, FGFBP2, GHRL, HLA-G, IL6R, JAM3, KL, KLK6, LGALS3BP, LTF, PGLYRP2, PRKN, PTGDS, SLURP2, TTR, VTN